Pathway figure: The MyD88-IL-12-IFNG axis is important for P
Paper: Importance of Kupffer Cells in the Development of Acute Liver Injuries in Mice. Hiroko Tsutsui, et al. Int J Mol Sci. 2014 May;15(5):7711-7730. PMC4057701, F2
Text mining of the figure suggests these Homo sapiens genes: MYD88, IL12A, NFKB1, IL12B, SGCG

Caption: The MyD88-IL-12-IFN-γ axis is important for P. acnes-induced LPS sensitization. After systemic treatment with heat-killed P. acnes, the Kupffer cells ingested the bacteria and activated the TLR-MyD88-NF-κB pathway, thereby producing IL-12. In response to the IL-12 expression, lymphocytes produced IFN-γ, which eventually activated dense granulomas consisting of macrophages in the liver.
